Metabolic pathway of Beta-carotene biosynthesis in M
Comparative Analysis of β-Carotene Production by Mucor circinelloides Strains CBS 277.49 and WJ11 under Light and Dark Conditions. Tahira Naz, et al. Metabolites. 2020 Jan;10(1):38. PMC7022308, F1

Metabolic pathway of β-carotene biosynthesis in M. circinelloides. Dashed lines represent multiple steps. HMG-CoA-3-hydroxy-3-methylglutaryl-CoA; IPP-isopentenyl pyrophosphate; DMAP-dimethylallyl pyrophosphate; FPP-farnesyl pyrophosphate; GGPP-geranylgeranyl pyrophosphate. M. circinelloides genes investigated in present study are highlighted in yellow: acat-Acetyl-CoA thiolase; hmgS-HMG-CoA synthase; ipi-IPP isomerase; carG-GGPP synthase; carRP-phytoene synthase/lycopene cyclase; carB-phytoene desaturase [].
